# RIPK1-TNF-TNFRSF1A-TRADD-TRAF2 complex

Organism: Homo sapiens
Source: CORUM
Cell line: HEK293 cell line
Purification: coimmunoprecipitation
Reference: PMID 8612133

TNF binds to its receptor TNFR1. TRADD binds to TNFR1 and recruits TRAF2 and RIPK1 simultaneously to TNFR1 via its N-terminal TRAF-interacting domain and C-terminal death domain, respectively.

Subunits (5):
- RIPK1 (receptor interacting serine/threonine kinase 1): Receptor-interacting serine/threonine-protein kinase 1
- TNF (tumor necrosis factor): Tumor necrosis factor
- TNFRSF1A (TNF receptor superfamily member 1A): Tumor necrosis factor receptor superfamily member 1A
- TRADD (TNFRSF1A associated via death domain): Tumor necrosis factor receptor type 1-associated DEATH domain protein
- TRAF2 (TNF receptor associated factor 2): TNF receptor-associated factor 2

Synonyms: TNFR1 signaling sub-complex; TNF-TNFR1-TRADD-RIP1-TRAF2 complex
Functions: tumor necrosis factor receptor superfamily complex; tumor necrosis factor receptor activity; plasma membrane; activation of NF-kappaB-inducing kinase activity; tumor necrosis factor-mediated signaling pathway; response to tumor necrosis factor; positive regulation of NF-kappaB transcription factor activity
